Pathway: L-arginine biosynthesis
Organism: Escherichia coli (strain SMS-3-5 / SECEC)

Class: Amino-acid biosynthesis

Regulator: Arginine repressor, gene argR (EcSMS35_3533), UniProt B1LGK3
  Location: Cytoplasm
  Function: Regulates arginine biosynthesis genes.

Sub-pathway: L-ornithine from N(2)-acetyl-L-ornithine (linear)
Step 1 of 1: Acetylornithine deacetylase, gene argE (EcSMS35_4404), UniProt B1LNR7, EC 3.5.1.16
  N(2)-acetyl-L-ornithine + H2O = L-ornithine + acetate [RHEA:15941]
  Cofactors: Zn(2+), Co(2+), glutathione
  Location: Cytoplasm
  Function: Catalyzes the hydrolysis of the amide bond of N(2)-acetylated L-amino acids. Cleaves the acetyl group from N-acetyl-L-ornithine to form L-ornithine, an intermediate in L-arginine biosynthesis pathway, and a branchpoint in the synthesis of polyamines.
  Evidence for the pathway: by sequence model

Sub-pathway: L-arginine from L-ornithine and carbamoyl phosphate
Step 2 of 3: Argininosuccinate synthase, gene argG (EcSMS35_3468), UniProt B1LFS3, EC 6.3.4.5
  L-citrulline + L-aspartate + ATP = 2-(N(omega)-L-arginino)succinate + AMP + diphosphate + H(+) [RHEA:10932]
  Location: Cytoplasm
  Evidence for the pathway: by sequence model
